Relations between molecules in a Homo sapiens pathway from PathBank.
Pathway Commons derived these pairs by rule from the database's reactions. Any PMIDs belong to those reactions, and may not test the pair.

rosiglitazone is consumed under control of CYP2C8, CYP2C9.
N-Desmethyl-O-hydroxy rosiglitazone is used to produce N-Desmethyl-o-O-sulfate rosiglitazone.
N-desmethylrosiglitazone is used to produce N-Desmethyl-O-hydroxy rosiglitazone, N-Desmethyl-p-hydroxyrosiglitazone.
rosiglitazone is used to produce 5-\{4-[2-(Methylamino)ethoxy]benzyl\}-1,3-thiazolidine-2,4-dione, N-desmethylrosiglitazone, formaldehyde.
Each of CYP2C8, CYP2C9 controls production of N-desmethylrosiglitazone, formaldehyde.
SLCO1B1 controls transport of the chemical rosiglitazone.

Genes (3): CYP2C8, CYP2C9, SLCO1B1
Small molecules (7): 5-\{4-[2-(Methylamino)ethoxy]benzyl\}-1,3-thiazolidine-2,4-dione; N-Desmethyl-O-hydroxy rosiglitazone; N-Desmethyl-o-O-sulfate rosiglitazone; N-Desmethyl-p-hydroxyrosiglitazone; N-desmethylrosiglitazone; formaldehyde; rosiglitazone

Pathway: Rosiglitazone Metabolism Pathway